santalene biosynthesis I (MetaCyc pathway)

2 reactions in ModelSEED biochemistry, ordered through shared intermediates.

1. (2Z,6Z)-Farnesyl diphosphate => PPi + (+)-alpha-Santalene
  (2Z,6Z)-farnesyl diphosphate lyase (cyclizing;(+)-alpha-santalene-forming), rxn16450; EC 4.2.3.50
2. (2Z,6Z)-Farnesyl diphosphate <=> PPi + beta-Santalene
  RXN-10568.c, rxn20952; EC 4.2.3.-

Classes: Sesquiterpenoid Biosynthesis; Terpenoid Biosynthesis; Secondary Metabolite Biosynthesis